Dorocubicel (USAN/INN)
KEGG drug D13157
Also called: Zemcelpro (TN)

Properties:
- Type: Cellular therapy product

Efficacy:
- Antineoplastic, Immunomodulator

Targets:
- CD34

Classification:
- Anatomical Therapeutic Chemical (ATC) classification > B BLOOD AND BLOOD FORMING ORGANS > B05 BLOOD SUBSTITUTES AND PERFUSION SOLUTIONS > B05A BLOOD AND RELATED PRODUCTS > B05AX Other blood products > B05AX04 Stem cells from umbilical cord blood
- Target-based classification of drugs > Cell surface molecules and ligands > Other cell surface molecules > CD molecules > CD34
- New drug approvals in Europe [br08329.html] > European public assessment reports (EPAR) authorised medicine
- New drug approvals in Europe [br08329.html] > Cellular and gene therapy products
- New drug approvals in the USA, Europe and Japan [br08328.html] > Approval dates by FDA, EMA and PMDA

Comment:
- allogeneic human umbilical cord blood derived CD34+ hematopoietic stem and progenitor cells
- Treatment of haematological malignancies.
- ATC code: B05AX04

Cross-references:
- PubChem: 518520877
